nnos
Metabolism Regulation Maps. Organism: Homo sapiens.

Interactions:
1. nNOS [CYTOSOL] => nNOS {phosphorylated} [CYTOSOL] (catalysed by CAMK2A [CYTOSOL])
2. nNOS {phosphorylated} [CYTOSOL] => nNOS [CYTOSOL] (catalysed by PP1C [CYTOSOL], PP2AC [CYTOSOL])
3. nNOS [CYTOSOL] + CaM:Ca2+ [CYTOSOL] => nNOS:CaM:Ca2+ [CYTOSOL]
4. nNOS [CYTOSOL] + ATP2B4 [CYTOSOL] => nNOS:ATP2B4 [CYTOSOL]
5. arginine [CYTOSOL] + NADPH [CYTOSOL] + O2 [CYTOSOL] => citrulline [CYTOSOL] + NADP+ [CYTOSOL] + NO [CYTOSOL] (catalysed by nNOS:CaM:Ca2+ [CYTOSOL])
6. Ca2+ [CYTOSOL] => Ca2+ (catalysed by ATP2B4 [CYTOSOL] or nNOS:ATP2B4 [CYTOSOL])
7. CaM [CYTOSOL] + Ca2+ [CYTOSOL] => CaM:Ca2+ [CYTOSOL]

Genes: NOS1, CALM1, CALM2, CALM3, ATP2B4, CAMK2A, PPP1CA, PPP1CB, PPP1CC, PPP2CA, PPP2CB

Small molecules and drugs: Ca2+, arginine, citrulline, NADPH, O2, NADP+, NO